A compound

Properties
- Formula: C19H28O2
- Exact mass: 288.2089
- Mol weight: 288.42

Classification
- Anatomical Therapeutic Chemical (ATC) classification > G GENITO URINARY SYSTEM AND SEX HORMONES > G03 SEX HORMONES AND MODULATORS OF THE GENITAL SYSTEM > G03D PROGESTOGENS > G03DC Estren derivatives > G03DC31 this compound

This compound is Normethandrolone.
KEGG compound C14491
Also called: Methylestrenolone; 17alpha-Methyl-19-nortestosterone; Normethandrone

Comment
- ATC code: G03DC31

Cross-references
- CAS: 514-61-4
- PubChem: 17395491
- NIKKAJI: J6.289H
